Mcpt2 (MGI:MGI:96938)
Organism: Mus musculus
Type: Gene Ontology causal activity model

Other statements:
- Mcpt2 (located in intracellular anatomical structure (part of uterus; part of mast cell)) [PMID 9360993]